A compound

## Properties
Formula: C6H10N3O4P
Exact mass: 219.0409
Mol weight: 219.14

## Reactions
ATP + 4-Amino-5-hydroxymethyl-2-methylpyrimidine <=> ADP + this compound (R03471, EC 2.7.1.49)
Aminoimidazole ribotide + S-Adenosyl-L-methionine <=> this compound + 5'-Deoxyadenosine + L-Methionine + Formate + CO (R03472, EC 4.1.99.17)
ATP + this compound <=> ADP + 4-Amino-5-hydroxymethyl-2-methylpyrimidine diphosphate (R04509, EC 2.7.4.7)
Pyridoxal phosphate + L-Histidine <=> this compound (R10686)

## Pathways
Thiamine metabolism (map00730)
Metabolic pathways (map01100)
Biosynthesis of cofactors (map01240)

## Modules
Thiamine biosynthesis, prokaryotes, AIR (+ DXP/tyrosine) => TMP/TPP (M00127)
Thiamine biosynthesis, prokaryotes, AIR (+ DXP/glycine) => TMP/TPP (M00895)
Thiamine biosynthesis, archaea, AIR (+ NAD+) => TMP/TPP (M00896)
Thiamine biosynthesis, plants, AIR (+ NAD+) => TMP/thiamine/TPP (M00897)
Thiamine biosynthesis, pyridoxal-5P => TMP/thiamine/TPP (M00898)
Thiamine salvage pathway, HMP/HET => TMP (M00899)

Name of this compound: 4-Amino-2-methyl-5-(phosphooxymethyl)pyrimidine
KEGG compound C04556
Also called: (4-Amino-2-methylpyrimidin-5-yl)methyl phosphate; 4-Amino-5-hydroxymethyl-2-methylpyrimidine phosphate; HMP-P

## Cross-references
PubChem: 7161
KNApSAcK: C00007607
PDB-CCD: MP5[PDBj]
NIKKAJI: J1.028.201B
